Caption: (a) Biosynthetic reactions using epoxide as a biosynthon. Examples shown are for lasalocid and lanosterol formation catalyzed by epoxide hydrolase and oxidosqualene cyclase, respectively. (b) The cationic rearrangement of epoxide under strongly acidic conditions in organic synthesis. The semi-pinacol, Meinward and Jung rearrangements all involve the formation of a carbocation intermediate followed by C-C bond migration to yield aldehydes or ketones. A comparable reaction has not been reported in Nature. (c) Knowledge of the quinolone alkaloid biosynthetic pathways at the onset of this study. Penigequinolone A (1a) and B (1b) are from the pen pathway in Penicillium sp., while aspoquinolone A (2a) and B (2b) are from the asq pathway in Aspergillus nidulans. The alcohol 4 is oxidized into the epoxide 5 by the FMO in the pathways, which can spontaneously form the 5-exo-tet product 6. Previously, 1 was proposed to derive from 6, while 2 was proposed to derive from the 6-endo-tet product 7. The common uncharacterized genes in the two pathways are shown, and the two CrtC enzymes were investigated in this work to possibly catalyze the formation of 1 and 2 from either 6, 7, or 5.
Paper: Enzyme-Catalyzed Cationic Epoxide Rearrangements in Quinolone Alkaloid Biosynthesis. Yi Zou, et al. Nat Chem Biol. 2017 Mar;13(3):325-332. PMC5310975, F1
Pathway figure: Enzyme-Catalyzed Cationic Epoxide Rearrangements in Quinolone Alkaloid Biosynthesis
